Automatic matches of the figure's words to Homo sapiens gene names (unchecked): C2, H1-7, C5

Caption: Proposed function of HadDMtb in the mycolic acid biosynthetic pathway of M. tuberculosis. FAS-II first catalyzes several series of early elongation cycles involving HadAB dehydratase, and punctuated by the introduction of two double bonds potentially leading to the biosynthesis of diethylenic precursors. These double bonds are modified into the appropriate chemical functions (cis/trans cyclopropane, methoxy, keto) by dedicated MA-methyltransferases that differentiate the pathways of the three main MA classes. The Claisen-type condensation of the resulting dicyclopropyl meromycoloyl chains with a carboxy-fatty acyl-CoA by the mycolic condensation system generates the trehalose α-MA esters. The formation of the main methoxy- and keto-MAs, whose meromycolic chain is longer, requires an additional set of FAS-II late elongation cycles, which specifically involve HadBC and HadDMtb dehydratases during the methoxy-MA and keto-MA biosyntheses, respectively. HadBC and HadDMtb functions would partially overlap. The corresponding mature MAs are then generated by the mycolic condensation system. The total carbon number of the meromycolic and MA chains are indicated. AcpM, mycobacterial FAS-II acyl carrier protein.
Paper: Discovery of a novel dehydratase of the fatty acid synthase type II critical for ketomycolic acid biosynthesis and virulence of Mycobacterium tuberculosis. Cyril Lefebvre, et al. Sci Rep. 2020;10:2112. PMC7005898, F6
Pathway figure: Proposed function of HadDMtb in the mycolic acid biosynthetic pathway of M
